DNMT3A: pathway-derived functional interactions
Reactome functional interaction network. Organism: Homo sapiens.

DNMT3A acts on [catalysis, same complex, shared input] H3-3A, H3C1, H3C15, H4C1.
DNMT3A is acted on by [activation, same complex, shared input] ZBTB17.
DNMT3A is acted on by [catalysis] BMI1, CBX2, CBX4, CBX8, PCGF2, PHC1, PHC2, PHC3, RING1, RNF2, SCMH1.
DNMT3A is acted on by [expression control] CTCF, REST.
DNMT3A is functionally linked, without direction, to [same complex, shared input] ACTB, ACTL6A, ARID1A, ARID1B, BCL7A, BCL7B, BCL7C, C19ORF84, CHD3, CHD4, DNMT3L, DPF1, DPF2, DPF3, EED, EZH2, GFI1, HDAC1, HDAC2, MAX, MBD3, MTA1, MTA2, MTA3, MYC, PIWIL4, RBBP4, RBBP7, SMARCA2, SMARCA4, SMARCB1, SMARCC1, SMARCC2, SMARCD1, SMARCD2, SMARCD3, SMARCE1, SPOCD1, SS18, SS18L1, SUZ12.
DNMT3A is functionally linked, without direction, to [shared input] SUMO1, UBE2I.